MetaCyc pathway: L-phenylalanine biosynthesis II

3 reactions in ModelSEED biochemistry, ordered through shared intermediates.

1. rxn00490 | L-arogenate hydro-lyase (decarboxylating; L-phenylalanine-forming) | H+ + Pretyrosine => H2O + CO2 + L-Phenylalanine | EC 4.2.1.51, 4.2.1.91
2. rxn01256 | Chorismate pyruvatemutase | Chorismate => Prephenate | EC 5.4.99.5
3. rxn05036 | L-arogenate:2-oxoglutarate aminotransferase | 2-Oxoglutarate + Pretyrosine <=> L-Glutamate + Prephenate | EC 2.6.1.79; dG'0 -2.0 +/- 0.5 kcal/mol (eQuilibrator)

Classes: L-phenylalanine Biosynthesis; Proteinogenic Amino Acid Biosynthesis; Amino Acid Biosynthesis

Contained in: superpathway of L-phenylalanine and L-tyrosine biosynthesis